Complex: Shq1p/Naf1p complex
Organism: Saccharomyces cerevisiae S288C
Source: CYC2008 curated catalogue

Subunits:
NAF1
SHQ1

Method: Reconstituted Complex
References: PMID 12228251